Complex: KCNQ1-KCNE3 complex
Species: Homo sapiens
Database: CORUM
Synonyms: Kv7.1-KCNE3 complex
Functions: voltage-gated potassium channel activity; voltage-gated potassium channel complex; regulation of monoatomic ion transmembrane transport; potassium ion transmembrane transport
Cell line: intestinal and tracheal epithelia,
Purification: biophysical
Reference: PMID 27626070

Subunits (2):
- KCNE3 (potassium voltage-gated channel subfamily E regulatory subunit 3): Potassium voltage-gated channel subfamily E member 3
- KCNQ1 (potassium voltage-gated channel subfamily Q member 1): Potassium voltage-gated channel subfamily KQT member 1
